LPS lipid A biosynthesis in Synechocystis sp. (strain ATCC 27184 / PCC 6803 / Kazusa)

Class: Bacterial outer membrane biogenesis

Member: Bifunctional protein GlmU, gene glmU (sll0899), UniProt Q55504, EC 2.7.7.23, 2.3.1.157
  alpha-D-glucosamine 1-phosphate + acetyl-CoA = N-acetyl-alpha-D-glucosamine 1-phosphate + CoA + H(+) [RHEA:13725]
  N-acetyl-alpha-D-glucosamine 1-phosphate + UTP + H(+) = UDP-N-acetyl-alpha-D-glucosamine + diphosphate [RHEA:13509]
  Cofactors: Mg(2+)
  Location: Cytoplasm
  Evidence for the pathway: by sequence model
Member: Lipid-A-disaccharide synthase, gene lpxB (slr0015), UniProt Q57310, EC 2.4.1.182
  a lipid X + a UDP-2-N,3-O-bis[(3R)-3-hydroxyacyl]-alpha-D-glucosamine = a lipid A disaccharide + UDP + H(+) [RHEA:67828]
Member: UDP-3-O-acylglucosamine N-acyltransferase, gene lpxD (slr0776), UniProt Q55612, EC 2.3.1.191
  a UDP-3-O-[(3R)-3-hydroxyacyl]-alpha-D-glucosamine + a (3R)-hydroxyacyl-[ACP] = a UDP-2-N,3-O-bis[(3R)-3-hydroxyacyl]-alpha-D-glucosamine + holo-[ACP] + H(+) [RHEA:53836]
  Function: Catalyzes the N-acylation of UDP-3-O-acylglucosamine using 3-hydroxyacyl-ACP as the acyl donor. Is involved in the biosynthesis of lipid A, a phosphorylated glycolipid that anchors the lipopolysaccharide to the outer membrane of the cell.
  Evidence for the pathway: by sequence model
